Ortholog: WhiB family transcriptional regulator, redox-sensing transcriptional regulator
KEGG ortholog K18957
Symbol: whiB6

Functional classification:
  KEGG Orthology (KO) > Brite Hierarchies > Protein families: genetic information processing > Transcription factors
  Transcription factors > Prokaryotic type > Other transcription factors > Others

Genes in model organisms:
  Mycobacterium tuberculosis H37Rv: whiB6

References:
  Larsson C et al. Gene expression of Mycobacterium tuberculosis putative transcription factors whiB1-7 in redox environments. PLoS One 7:e37516 (2012) PMID:22829866
